A pathway in Homo sapiens.

Interactions (the order is not curated; it follows the arrows of the diagram):
1. 1,1-Dichloroethylene is converted to 2,2-Dichloroacetaldehyde (catalysed by CYP2E1)
2. 1,1-Dichloroethylene is converted to 1,1-Dichloroethylene epoxide (catalysed by CYP2E1)
3. 1,1-Dichloroethylene is converted to Chloroacetyl chloride (catalysed by CYP2E1)
4. 2,2-Dichloroacetaldehyde leads to 2,2-dichloro-1,1-ethanediol
5. 2,2-Dichloroacetaldehyde is converted to S-(2,2-dichloro-1-hydroxy)-1-ethyl glutathione (catalysed by glutathione S-transferase (GSTO2))
6. 1,1-Dichloroethylene epoxide is converted to 2-S-Glutathionyl acetate (catalysed by glutathione S-transferase (GSTO2))
7. 1,1-Dichloroethylene epoxide is converted to 2-(S-Glutathionyl)acetyl chloride
8. Chloroacetyl chloride is converted to S-(2-Chloroacetyl)glutathione (catalysed by glutathione S-transferase (GSTO2))
9. Chloroacetyl chloride is converted to Chloroacetic acid

Genes and proteins (2): GSTO2, CYP2E1

Metabolites: 2-S-Glutathionyl acetate (PubChem-compound 11954071), Chloroacetic acid (HMDB0031331), S-(2-Chloroacetyl)glutathione (HMDB0060505), 2-(S-Glutathionyl)acetyl chloride (HMDB0060342), 2,2-dichloro-1,1-ethanediol (PubChem-compound 85275), 1,1-Dichloroethylene (PubChem-compound 6366), 1,1-Dichloroethylene epoxide (HMDB0060333), Chloroacetyl chloride (HMDB0060452), S-(2,2-dichloro-1-hydroxy)-1-ethyl glutathione (PubChem-compound 11954070), 2,2-Dichloroacetaldehyde (HMDB0060357)

This is the pathway: Metabolism of dichloroethylene by CYP450
Organism: Homo sapiens. WikiPathways WP3666.
Classified as: classic metabolic pathway

This pathway describes the metabolism of dichloroethylene by Cytochrome P450 enzymes. Source: KEGG Metabolism of xenobiotics by cytochrome P450.

References:
- Wormhoudt LW et al. (1997) Urinary thiodiacetic acid. A selective biomarker for the cytochrome P450-catalyzed oxidation of 1,2-dibromoethane in the rat. Drug Metab Dispos. PMID 9107551
- Halladay JS et al. (1999) Metabolism and disposition of [(14)C]1-nitronaphthalene in male Sprague-Dawley rats. Drug Metab Dispos. PMID 10570027
- Buckpitt A et al. (2002) Naphthalene-induced respiratory tract toxicity: metabolic mechanisms of toxicity. Drug Metab Rev. PMID 12487150
- Bolton JL et al. (2000) Role of quinones in toxicology. Chem Res Toxicol. PMID 10725110
- Lodovici M et al. (2004) Benzo(a)pyrene diolepoxide (BPDE)-DNA adduct levels in leukocytes of smokers in relation to polymorphism of CYP1A1, GSTM1, GSTP1, GSTT1, and mEH. Cancer Epidemiol Biomarkers Prev. PMID 15298956
- Watt KC et al. (1999) Glutathione conjugation of electrophilic metabolites of 1-nitronaphthalene in rat tracheobronchial airways and liver: identification by mass spectrometry and proton nuclear magnetic resonance spectroscopy. Chem Res Toxicol. PMID 10490505
- Brodie BB et al. (1971) Possible mechanism of liver necrosis caused by aromatic organic compounds. Proc Natl Acad Sci U S A. PMID 4395686
- Forkert PG et al. (2005) Pulmonary bioactivation of trichloroethylene to chloral hydrate: relative contributions of CYP2E1, CYP2F, and CYP2B1. Drug Metab Dispos. PMID 15987776
- Simmonds AC et al. (2004) Bioactivation of 1,1-dichloroethylene to its epoxide by CYP2E1 and CYP2F enzymes. Drug Metab Dispos. PMID 15319346